EC 3.4.23.36: Signal peptidase II (BRENDA)
Reaction: Release of signal peptides from bacterial membrane prolipoproteins including murein prolipoprotein. Hydrolyses -Xaa-Yaa-Zaa-/-(S,diacylglyceryl)Cys-, in which Xaa is hydrophobic (preferably Leu), and Yaa (Ala or Ser) and Zaa (Gly or Ala) have small, neutral sidechains
Class: Hydrolases > Acting on peptide bonds (peptidases) > Aspartic endopeptidases
Synonyms: EC 3.4.99.35, Leader peptidase II, lipoprotein signal peptidase, lipoprotein signal peptidase II, lipoprotein-specific (typeII) signal peptidase, lipoprotein-specific signal peptidase, lipoprotein-specific type II signal peptidase, LspA, More, Premurein leader peptidase, Premurein leader proteinase, Premurein-leader peptidase, Prolipoprotein signal peptidase, Proteinase, premurein leader, Sp0928, SPase II, SpiI, type II signal peptidase
MetaCyc pathways: lipoprotein posttranslational modification

Protein in Escherichia coli: studied in [Innis 1984, Yu 1984, Yamada 1984, Dev 1990, Xiao 2012, Paetzel 2019]; B [Sankaran 1995]; gene lsp [Sankaran 2004]
Natural substrates and products in Escherichia coli: signal peptidases are integral components of the secretory pathway [Dev 1990]; processing of the lipid-modified prolipoproteins [Sankaran 1995]; bacterial lipoprotein + H2O -> ? (cleavage of the signal peptide, the enzyme is essential for lipoprotein biosynthesis) [Sankaran 2004]; bacterial lipoprotein + H2O -> ? [Paetzel 2019]
Substrates and products in Escherichia coli: Glyceride-containing precursor of new lipoprotein + H2O -> ? [Yamada 1984]; Glyceride-containing precursor of the major outer membrane lipoprotein + H2O -> ? [Yamada 1984]; Glyceride-containing precursor of the peptidoglycan-associated lipoprotein + H2O -> ? [Yamada 1984]; not: unmodified precursor of the major lipoprotein [Yamada 1984]; prolipoprotein + H2O -> ? [Dev 1990, Sankaran 1995]; indispensability of the cysteine residue for modification and processing, glycine at the -1 position can be replaced by alanine or serine, however, mutant prolipoprotein with leucine or isoleucine substitution at the -1 position are modified and consequently not processed, whereas a glycine to threonine substitution at the -1 position allows modification at a slower rate, but does not allow processing of the lipid-modified mutant prolipoprotein [Sankaran 1995]; Murein prolipoprotein + H2O -> ? (cleavage of Gly-diacylglyceryl-cysteine bond, also cleavage of this bond in the majority of other lipoprotein precursors, some prolipoproteins contain Ala-diacylglyceryl-cysteine, or Ser-diacylglyceryl-cysteine cleavage sites) [Sankaran 1995]; bacterial lipoprotein + H2O -> ? (cleavage of the signal peptide) [Sankaran 2004]; Braun's polylipoprotein + H2O -> ? (cleavage of the signal peptide, cleavage site specificity, overview) [Sankaran 2004]
Cofactors in Escherichia coli: no requirement for cofactors [Sankaran 2004]
Metals and ions in Escherichia coli: no requirement for divalent cation [Dev 1990, Sankaran 1995]; no requirement for metal ions, thiol reagents, and phospholipids [Sankaran 2004]
Activators (+) in Escherichia coli: detergent (nonionic detergent required for activity) [Dev 1990]; detergent (detergent required for optimal activity in vitro, Triton X-100 and Nikkol support activity) [Dev 1990, Sankaran 1995]; no requirement for phospholipid [Dev 1990, Sankaran 1995]; detergent (required for activity, e.g. Triton X-100 or Nikkol, but not lauryl sarcoside or octylglucoside) [Sankaran 2004]
Inhibitors (-) in Escherichia coli: Globomycin (noncompetitive) [Dev 1990, Sankaran 1995]; chymostatin [Sankaran 1995]; HgCl2 [Sankaran 1995, Sankaran 2004]; NEM [Sankaran 1995]; octylglucoside (1%, complete inactivation) [Sankaran 1995]; pepstatin [Sankaran 1995]; Phenylethyl alcohol [Sankaran 1995]; phenylmethylsulfonyl fluoride [Sankaran 1995]; tosyl-Arg methyl ester [Sankaran 1995]; Globomycin (uncompetitive) [Sankaran 2004]; lauroyl sarcoside [Sankaran 2004]; octylglucoside [Sankaran 2004]; tosyl arginyl methyl ester [Sankaran 2004]; Myxobacteria antibiotic TA (TA inhibits pro-lipoprotein processing in whole cells, similar to globomycin, thus preventing outer membrane localization of lipoproteins LpoA and LpoB and blocking their essential interactions with PBP1A and PBP1B) [Xiao 2012]
Ki in Escherichia coli: 0.000036 mM for Globomycin [Sankaran 2004]
KM in Escherichia coli: 0.006 mM for prolipoprotein [Dev 1990]; 0.006 mM for prolipoprotein (diacylglyceryl-modified murein prolipoprotein) [Sankaran 1995]
Function in Escherichia coli: physiological function (overexpression of signal peptides II specifically confers TA resistance to Escherichia coli) [Xiao 2012]
Localisation in Escherichia coli: cytoplasmic membrane (exclusively in) [Yamada 1984]; cytoplasmic membrane (integral protein) [Dev 1990, Sankaran 1995]; cytoplasmic membrane (membrane topology of the enzyme) [Sankaran 1995]; inner membrane (transmembrane protein with a large and a small loop at the periplasmic side) [Sankaran 2004]
Post-translational modification in Escherichia coli: N-terminal Cys modification with diacylglyceryl before cleavage of the signal peptide to the mature enzyme [Sankaran 2004]; proteolytic modification (N-terminal Cys modification with diacylglyceryl before cleavage of the signal peptide to the mature enzyme) [Sankaran 2004]
Subunits in Escherichia coli: x * 18144, amino acid sequence calculation, x * 18000, SDS-PAGE [Sankaran 2004]; primary structure [Sankaran 2004]
Molecular weight in Escherichia coli: 18140 E. coli, calculation from nucleotide sequence [Innis 1984]; E. coli [Yu 1984]; 18140 Da (E. coli, calculation from nucleotide sequence) [Sankaran 1995]; 18000 Da (x * 18144, amino acid sequence calculation, x * 18000, SDS-PAGE) [Sankaran 2004]; 18144 Da (x * 18144, amino acid sequence calculation, x * 18000, SDS-PAGE) [Sankaran 2004]
pH optimum in Escherichia coli: 6 [Sankaran 1995]; 6 (purified enzyme) [Sankaran 2004]; 7.9 (crude enzyme) [Sankaran 2004]
Temperature optimum in Escherichia coli: 37 °C [Sankaran 1995]
Temperature range in Escherichia coli: 37°C: activity maximum, active even at 80°C [Sankaran 1995]
Thermal stability in Escherichia coli: 60 °C (in presence of 2% Triton X-100 enzyme can withstand brief exposure up to) [Sankaran 1995]; 80 °C (purified enzyme, stable for a short time) [Sankaran 2004]
Stability in Escherichia coli: Unstable during purification unless 10% glycerol, 1% Triton X-100, and 1 mM DTT are included in the buffers [Sankaran 1995]
Storage in Escherichia coli: -80°C [Yamada 1984]; 4°C or -20°C, 10% glycerol, 1% Triton X-100, and 1 mM DTT, stable for at least 1 month [Sankaran 1995]
Cloning in Escherichia coli: gene lsp, DNA and amino acid sequence determination and analysis, overexpression in Escherichia coli under control of the trp promoter [Sankaran 2004]
Purification in Escherichia coli: partial [Yamada 1984]; native enzyme from inner membrane to homogeneity by solubilization from membrane with Triton X-100, heat treatmemt at 65°C and pH 4.0, anion exchange chromatography, and chromatofocusing, 35000fold, recombinant enzyme by ammonium sulfate fractionation, anion exchange chromatography in presence of EDTA, and gel filtration to homogeneity [Sankaran 2004]
Names used in Escherichia coli: lipoprotein-specific signal peptidase [Sankaran 2004]; the enzyme belongs to the A8 peptidase family [Sankaran 2004]; LspA [Xiao 2012]; type II signal peptidase [Paetzel 2019]

Protein in Bacillus subtilis: studied in [Tjalsma 1999, Sankaran 2004]
Natural substrates and products in Bacillus subtilis: bacterial lipoprotein + H2O -> ? (cleavage of the signal peptide, the enzyme is essential for lipoprotein biosynthesis) [Sankaran 2004]
Substrates and products in Bacillus subtilis: pre-PrsA + H2O -> PrsA protein + ? [Tjalsma 1999]; bacterial lipoprotein + H2O -> ? (cleavage of the signal peptide) [Sankaran 2004]; Braun's polylipoprotein + H2O -> ? (cleavage of the signal peptide, cleavage site specificity, overview) [Sankaran 2004]; active site catalytic residues are Asp102 and Asp129 [Sankaran 2004]
Cofactors in Bacillus subtilis: no requirement for cofactors [Sankaran 2004]
Metals and ions in Bacillus subtilis: no requirement for metal ions, thiol reagents, and phospholipids [Sankaran 2004]
Inhibitors (-) in Bacillus subtilis: Globomycin [Sankaran 2004]
Localisation in Bacillus subtilis: inner membrane [Sankaran 2004]
Variants in Bacillus subtilis: A128V (site-directed mutagenesis) [Tjalsma 1999]; D102A (site-directed mutagenesis) [Tjalsma 1999]; D111A (site-directed mutagenesis) [Tjalsma 1999]; D129A (site-directed mutagenesis) [Tjalsma 1999]; D14A (site-directed mutagenesis) [Tjalsma 1999]; F125A (site-directed mutagenesis) [Tjalsma 1999]; F50A (site-directed mutagenesis) [Tjalsma 1999]; G47A (site-directed mutagenesis) [Tjalsma 1999]; G95A (site-directed mutagenesis) [Tjalsma 1999]; K18A (site-directed mutagenesis) [Tjalsma 1999]; N126A (site-directed mutagenesis) [Tjalsma 1999]; N45A (site-directed mutagenesis) [Tjalsma 1999]; N99A (site-directed mutagenesis) [Tjalsma 1999]; R103A (site-directed mutagenesis) [Tjalsma 1999]; V109A (site-directed mutagenesis) [Tjalsma 1999]; W50A (site-directed mutagenesis) [Tjalsma 1999]
pH optimum in Bacillus subtilis: neutral pH optimum [Sankaran 2004]
Cloning in Bacillus subtilis: wild-type lsp gene amplified by PCR, cloned into pGDL48 and used to transform Bacillus subtilis 8G5lsp, lacking the lsp gene [Tjalsma 1999]
Names used in Bacillus subtilis: lipoprotein-specific (typeII) signal peptidase [Tjalsma 1999]; SPase II [Tjalsma 1999]; the enzyme belongs to the A8 peptidase family [Sankaran 2004]

Protein in Staphylococcus aureus: studied in [Zhao 1992, Sankaran 2004, Schmaler 2010]
Natural substrates and products in Staphylococcus aureus: bacterial lipoprotein + H2O -> ? (cleavage of the signal peptide, the enzyme is essential for lipoprotein biosynthesis) [Sankaran 2004]; bacterial lipoprotein + H2O -> ? [Schmaler 2010]
Substrates and products in Staphylococcus aureus: bacterial lipoprotein + H2O -> ? (cleavage of the signal peptide) [Sankaran 2004]; Braun's polylipoprotein + H2O -> ? (cleavage of the signal peptide, cleavage site specificity, overview) [Sankaran 2004]
Cofactors in Staphylococcus aureus: no requirement for cofactors [Sankaran 2004]
Metals and ions in Staphylococcus aureus: no requirement for metal ions, thiol reagents, and phospholipids [Sankaran 2004]
Inhibitors (-) in Staphylococcus aureus: Globomycin [Sankaran 2004]
Localisation in Staphylococcus aureus: inner membrane [Sankaran 2004]
Subunits in Staphylococcus aureus: primary structure [Sankaran 2004]
Molecular weight in Staphylococcus aureus: Staphylococcus aureus [Zhao 1992]
pH optimum in Staphylococcus aureus: neutral pH optimum [Sankaran 2004]
Cloning in Staphylococcus aureus: DNA and amino acid sequence determination and analysis [Sankaran 2004]
Names used in Staphylococcus aureus: the enzyme belongs to the A8 peptidase family [Sankaran 2004]; lipoprotein-specific type II signal peptidase [Schmaler 2010]; LspA [Schmaler 2010]

Protein in Mus musculus: studied in [Huettl 2016, Niemeyer 2019]
Natural substrates and products in Mus musculus: invariant chain CD74 of the major histocompatibility II complex + H2O -> ? [Huettl 2016]; heme oxygenase 1 + H2O -> ? [Niemeyer 2019]; no activity with tumor necrosis factor-alpha, neuregulin 1 type III and Bri2 [Niemeyer 2019]; phospholamban + H2O -> ? [Niemeyer 2019]
Inhibitors (-) in Mus musculus: (Z-LL)2-ketone [Huettl 2016]
Function in Mus musculus: malfunction (enzyme deficiency leads to a partial loss of elongated spermatids and reduced motility of mature spermatozoa, but preserved fertility) [Niemeyer 2019]; physiological function (the enzyme promotes male germ cell development by cleaving phospholamban) [Niemeyer 2019]
Localisation in Mus musculus: membrane [Huettl 2016]
Source tissue in Mus musculus: spermatid [Niemeyer 2019]; testis [Niemeyer 2019]
Subunits in Mus musculus: x * 70000, SDS-PAGE [Huettl 2016, Niemeyer 2019]
Cloning in Mus musculus: expressed in MelJuso cells [Huettl 2016]
Names used in Mus musculus: signal peptide peptidase-like 2a [Huettl 2016]; SPPL2a [Huettl 2016]; SPPL2c [Niemeyer 2019]

Protein in Homo sapiens: studied in [Hsu 2019]
Natural substrates and products in Homo sapiens: FKBP8 + H2O -> ? (i.e. SCSLVLEHQPDNIK) [Hsu 2019]
Inhibitors (-) in Homo sapiens: (Z-LL)2-ketone [Hsu 2019]
Function in Homo sapiens: malfunction (enzyme downregulation suppresses tumor cell colony formation, migration, and invasion in vitro) [Hsu 2019]; physiological function (the enzyme promotes tumor progression via facilitating FKBP8 degradation) [Hsu 2019]
Expression in Homo sapiens: up-regulated (enzyme expression is highly induced in human lung and breast cancers) [Hsu 2019]
Localisation in Homo sapiens: endoplasmic reticulum [Hsu 2019]
Source tissue in Homo sapiens: breast cancer cell [Hsu 2019]; colonic cancer cell [Hsu 2019]; lung cancer cell [Hsu 2019]; MCF-7 cell [Hsu 2019]; MDA-MB-231 cell [Hsu 2019]; NCI-H1299 cell [Hsu 2019]
Names used in Homo sapiens: Signal peptide peptidase [Hsu 2019]; SPP [Hsu 2019]

Protein in Klebsiella aerogenes: cloned and expressed in Escherichia coli [Isaki 1990]; studied in [Sankaran 2004]
Natural substrates and products in Klebsiella aerogenes: bacterial lipoprotein + H2O -> ? (cleavage of the signal peptide, the enzyme is essential for lipoprotein biosynthesis) [Sankaran 2004]
Substrates and products in Klebsiella aerogenes: bacterial lipoprotein + H2O -> ? (cleavage of the signal peptide) [Sankaran 2004]; Braun's polylipoprotein + H2O -> ? (cleavage of the signal peptide, cleavage site specificity, overview) [Sankaran 2004]
Cofactors in Klebsiella aerogenes: no requirement for cofactors [Sankaran 2004]
Metals and ions in Klebsiella aerogenes: no requirement for metal ions, thiol reagents, and phospholipids [Sankaran 2004]
Inhibitors (-) in Klebsiella aerogenes: Globomycin [Sankaran 2004]
Localisation in Klebsiella aerogenes: inner membrane [Sankaran 2004]
Subunits in Klebsiella aerogenes: primary structure [Sankaran 2004]
Molecular weight in Klebsiella aerogenes: nucleotide sequence: Enterobacter aerogenes [Isaki 1990]
pH optimum in Klebsiella aerogenes: neutral pH optimum [Sankaran 2004]
Cloning in Klebsiella aerogenes: DNA and amino acid sequence determination and analysis [Sankaran 2004]
Names used in Klebsiella aerogenes: the enzyme belongs to the A8 peptidase family [Sankaran 2004]

Protein in Mycobacterium tuberculosis: ORF Rv1539, gene lspA [Sander 2004]; studied in [Banaei 2009]
Natural substrates and products in Mycobacterium tuberculosis: lipoprotein processing by LspA is required for virulence of the organism and acts as virulence determinant of tuberculosis [Sander 2004]; bacterial lipoprotein + H2O -> ? [Banaei 2009]
Function in Mycobacterium tuberculosis: malfunction (a cell wall permeability defect is likely responsible for the hypersensitivity of lspA mutant to malachite green) [Banaei 2009]; physiological function (lipoprotein processing by lipoprotein signal peptidase II is essential for resistance of Mycobacterium tuberculosis to malachite green) [Banaei 2009]
Variants in Mycobacterium tuberculosis: gene lspA disruption mutation by allelic replacement leads to attenuation of virulence and effects viability in murine macrophages, growth and phenotype, overview [Sander 2004]
Subunits in Mycobacterium tuberculosis: x * 19000-27000, different enzyme expression forms, overview [Sander 2004]
Cloning in Mycobacterium tuberculosis: ORF Rv1539, gene lspA, from strain H37Rv, DNA and amino acid sequence determination and analysis [Sander 2004]
Names used in Mycobacterium tuberculosis: lipoprotein signal peptidase [Sander 2004]; lipoprotein-specific signal peptidase [Sander 2004]; LspA [Sander 2004, Banaei 2009]; lipoprotein signal peptidase II [Banaei 2009]

Protein in Pseudomonas fluorescens: studied in [Sankaran 2004]
Natural substrates and products in Pseudomonas fluorescens: bacterial lipoprotein + H2O -> ? (cleavage of the signal peptide, the enzyme is essential for lipoprotein biosynthesis) [Sankaran 2004]
Substrates and products in Pseudomonas fluorescens: bacterial lipoprotein + H2O -> ? (cleavage of the signal peptide) [Sankaran 2004]; Braun's polylipoprotein + H2O -> ? (cleavage of the signal peptide, cleavage site specificity, overview) [Sankaran 2004]
Cofactors in Pseudomonas fluorescens: no requirement for cofactors [Sankaran 2004]
Metals and ions in Pseudomonas fluorescens: no requirement for metal ions, thiol reagents, and phospholipids [Sankaran 2004]
Inhibitors (-) in Pseudomonas fluorescens: Globomycin [Sankaran 2004]
Localisation in Pseudomonas fluorescens: inner membrane [Sankaran 2004]
Subunits in Pseudomonas fluorescens: primary structure [Sankaran 2004]
pH optimum in Pseudomonas fluorescens: neutral pH optimum [Sankaran 2004]
Cloning in Pseudomonas fluorescens: DNA and amino acid sequence determination and analysis [Sankaran 2004]
Names used in Pseudomonas fluorescens: the enzyme belongs to the A8 peptidase family [Sankaran 2004]

Protein in Myxococcus xanthus: studied in [Sankaran 2004]
Natural substrates and products in Myxococcus xanthus: bacterial lipoprotein + H2O -> ? (cleavage of the signal peptide, the enzyme is essential for lipoprotein biosynthesis) [Sankaran 2004]
Substrates and products in Myxococcus xanthus: bacterial lipoprotein + H2O -> ? (cleavage of the signal peptide) [Sankaran 2004]; Braun's polylipoprotein + H2O -> ? (cleavage of the signal peptide, cleavage site specificity, overview) [Sankaran 2004]
Cofactors in Myxococcus xanthus: no requirement for cofactors [Sankaran 2004]
Metals and ions in Myxococcus xanthus: no requirement for metal ions, thiol reagents, and phospholipids [Sankaran 2004]
Inhibitors (-) in Myxococcus xanthus: Globomycin [Sankaran 2004]
Localisation in Myxococcus xanthus: inner membrane [Sankaran 2004]
pH optimum in Myxococcus xanthus: neutral pH optimum [Sankaran 2004]
Cloning in Myxococcus xanthus: enzyme overexpression in Escherichia coli confers high resistance to globomycin [Sankaran 2004]
Names used in Myxococcus xanthus: the enzyme belongs to the A8 peptidase family [Sankaran 2004]

Protein in Streptococcus gordonii: studied in [Vickerman 2010]
Natural substrates and products in Streptococcus gordonii: bacterial lipoprotein + H2O -> ? [Vickerman 2010]
Function in Streptococcus gordonii: malfunction (mutations generated in the lspA gene result in the ablation of Streptococcus gordonii-cAM373 activity in culture supernatants) [Vickerman 2010]
Molecular weight in Streptococcus gordonii: 17400 Da (calculated from amino acid sequence) [Vickerman 2010]
Cloning in Streptococcus gordonii: expressed in Escherichia coli DH5alpha cells [Vickerman 2010]
Names used in Streptococcus gordonii: LspA [Vickerman 2010]; SpiI [Vickerman 2010]; type II signal peptidase [Vickerman 2010]

Protein in Rickettsia typhi: studied in [Rahman 2007]
Natural substrates and products in Rickettsia typhi: essential component of lipoprotein processing [Rahman 2007]
Cloning in Rickettsia typhi: overexpression of Rickettsia typhi lspA in Escherichia coli confers increased globomycin resistance. Recombinant lspA from significantly restores the growth of temperature-sensitive Escherichia coli Y815 at the nonpermissive temperature, supporting its biological activity as SPase II in prolipoprotein processing [Rahman 2007]
Names used in Rickettsia typhi: LspA [Rahman 2007]; SPase II [Rahman 2007]; type II signal peptidase [Rahman 2007]

Protein in Escherichia coli B / ATCC 11303: B [Sankaran 1995]
Natural substrates and products in Escherichia coli B / ATCC 11303: processing of the lipid-modified prolipoproteins [Sankaran 1995]
Substrates and products in Escherichia coli B / ATCC 11303: indispensability of the cysteine residue for modification and processing, glycine at the -1 position can be replaced by alanine or serine, however, mutant prolipoprotein with leucine or isoleucine substitution at the -1 position are modified and consequently not processed, whereas a glycine to threonine substitution at the -1 position allows modification at a slower rate, but does not allow processing of the lipid-modified mutant prolipoprotein [Sankaran 1995]; Murein prolipoprotein + H2O -> ? (cleavage of Gly-diacylglyceryl-cysteine bond, also cleavage of this bond in the majority of other lipoprotein precursors, some prolipoproteins contain Ala-diacylglyceryl-cysteine, or Ser-diacylglyceryl-cysteine cleavage sites) [Sankaran 1995]; prolipoprotein + H2O -> ? [Sankaran 1995]

Protein in Streptococcus pneumoniae: studied in [Khandavilli 2008]
Natural substrates and products in Streptococcus pneumoniae: processing of prolipoproteins seems to be conserved among different bacterial species, and requires type II signal peptidase mediated cleavage of the N-terminal signal peptide to form the mature lipoprotein. Deletion of Sp0928 prevented processing of Streptococcus pneumoniae prolipoproteins to mature lipoproteins [Khandavilli 2008]
Cloning in Streptococcus pneumoniae: expression of Sp0928 protects Escherichia coli against the Lsp antagonist globomycin [Khandavilli 2008]
Names used in Streptococcus pneumoniae: Sp0928 [Khandavilli 2008]; type II signal peptidase [Khandavilli 2008]

Protein in Legionella pneumophila: studied in [Geukens 2006]
Application in Legionella pneumophila: medicine (important role of the enzyme in the pathogenicity of Legionella pneumophila, making it a promising target for therapeutic intervention) [Geukens 2006]
Names used in Legionella pneumophila: LspA [Geukens 2006]; SPase II [Geukens 2006]; type II signal peptidase [Geukens 2006]

Protein in Streptococcus sanguinis: studied in [Das 2009]
Natural substrates and products in Streptococcus sanguinis: bacterial lipoprotein + H2O -> ? [Das 2009]
Function in Streptococcus sanguinis: malfunction (mutations in lspA gene reduce competitiveness by 2-3fold in the animal model and in broth culture, the lspA mutant has a general defect in lipoprotein cleavage) [Das 2009]
Names used in Streptococcus sanguinis: lipoprotein signal peptidase [Das 2009]; LspA [Das 2009]

Protein in Pseudomonas aeruginosa: studied in [Vogeley 2016]
Inhibitors (-) in Pseudomonas aeruginosa: Globomycin [Vogeley 2016]
Localisation in Pseudomonas aeruginosa: membrane [Vogeley 2016]
Crystal structure in Pseudomonas aeruginosa: in complex with globomycin [Vogeley 2016]
Names used in Pseudomonas aeruginosa: LspA [Vogeley 2016]

Protein in Mycobacterium tuberculosis H37Rv: ORF Rv1539, gene lspA [Sander 2004]; studied in [Banaei 2009]
Natural substrates and products in Mycobacterium tuberculosis H37Rv: lipoprotein processing by LspA is required for virulence of the organism and acts as virulence determinant of tuberculosis [Sander 2004]; bacterial lipoprotein + H2O -> ? [Banaei 2009]

Protein in Escherichia coli K-12: studied in [Gonnet 2004]
Substrates and products in Escherichia coli K-12: determination and analysis fo cleavage sequence specificity with diverse lipoprotein substrates, preferred lipoprotein motifs, motif scoring and refinement, detailed overview [Gonnet 2004]

Protein in Streptococcus mutans: lspA (Q8DUQ0) [Arimoto 2008]
Variants in Streptococcus mutans: construction of mutants deficient in diacylglyceryl transferase, lipoprotein-specific signal peptidase II or lipoprotein MsmE. The growth of the diacylglyceryl transferase and lipoprotein-specific signal peptidase II mutants is remarkably reduced in melibiose medium. Lipid modification by diacylglyceryl transferase and subsequent signal peptide cleavage by lipoprotein-specific signal peptidase II are crucial for membrane anchoring and the physiological function of MsmE [Arimoto 2008]

Protein in Streptococcus sanguinis SK36: studied in [Das 2009]
Natural substrates and products in Streptococcus sanguinis SK36: bacterial lipoprotein + H2O -> ? [Das 2009]

References:
[Innis 1984] Innis, M.A.; Tokunaga, M.; Williams, M.E.; Loranger, J.M.; Chang, S.Y.; Chang, S.; Wu, H.C. Nucleotide sequence of the Escherichia coli prolipoprotein signal peptidase (lsp) gene (1984), Proc. Natl. Acad. Sci. USA, 81, 3708-3712.
[Isaki 1990] Isaki, L.; Kawakami, M.; Beers, R.; Hom, R.; Wu, H.C. Cloning and nucleotide sequence of the Enterobacter aerogenes signal peptidase II (lsp) gene (1990), J. Bacteriol., 172, 469-472.
[Yu 1984] Yu, F.; Yamada, H.; Daishima, K.; Mizushima, S. Nucleotide sequence of the lspA gene, the structural gene for lipoprotein signal peptidase of Escherichia coli (1984), FEBS Lett., 173, 264-268.
[Yamada 1984] Yamada, H.; Yamagata, H.; Mizushima, S. The major outer membrane lipoprotein and new lipoproteins share a common signal peptidase that exists in the cytoplasmic membrane of Escherichia coli (1984), FEBS Lett., 166, 179-182.
[Dev 1990] Dev, I.K.; Ray, P.H. Signal peptidases and signal peptide hydrolases (1990), J. Bioenerg. Biomembr., 22, 271-290.
[Sankaran 1995] Sankaran, K.; Wu, H.C. Bacterial prolipoprotein signal peptidase (1995), Methods Enzymol., 248, 169-180.
[Zhao 1992] Zhao, X.J.; Wu, H.C. Nucleotide sequence of the Staphylococcus aureus signal peptidase II (lsp) gene (1992), FEBS Lett., 299, 80-84.
[Tjalsma 1999] Tjalsma, H.; Zanen, G.; Venema, G.; Bron, S.; Van Dijl, J.M. The potential active site of the lipoprotein-specific (type II) signal peptidase of Bacillus subtilis (1999), J. Biol. Chem., 274, 28191-28197.
[Sankaran 2004] Sankaran, K. Signal peptidase II (2004), Handbook of Proteolytic Enzymes (Barrett, J. ; Rawlings, N. D. ; Woessner, J. F. , eds. ), 1, 201-204.
[Sander 2004] Sander, P.; Rezwan, M.; Walker, B.; Rampini, S.K.; Kroppenstedt, R.M.; Ehlers, S.; Keller, C.; Keeble, J.R.; Hagemeier, M.; Colston, M.J.; Springer, B.; Boettger, E.C. Lipoprotein processing is required for virulence of Mycobacterium tuberculosis (2004), Mol. Microbiol., 52, 1543-1552.
[Gonnet 2004] Gonnet, P.; Rudd, K.E.; Lisacek, F. Fine-tuning the prediction of sequences cleaved by signal peptidase II: a curated set of proven and predicted lipoproteins of Escherichia coli K-12 (2004), Proteomics, 4, 1597-1613.
[Rahman 2007] Rahman, M.S.; Ceraul, S.M.; Dreher-Lesnick, S.M.; Beier, M.S.; Azad, A.F. The lspA gene, encoding the type II signal peptidase of Rickettsia typhi: transcriptional and functional analysis (2007), J. Bacteriol., 189, 336-341.
[Khandavilli 2008] Khandavilli, S.; Homer, K.A.; Yuste, J.; Basavanna, S.; Mitchell, T.; Brown, J.S. Maturation of Streptococcus pneumoniae lipoproteins by a type II signal peptidase is required for ABC transporter function and full virulence (2008), Mol. Microbiol., 67, 541-557.
[Geukens 2006] Geukens, N.; De Buck, E.; Meyen, E.; Maes, L.; Vranckx, L.; Van Mellaert, L.; Anne, J.; Lammertyn, E. The type II signal peptidase of Legionella pneumophila (2006), Res. Microbiol., 157, 836-841.
[Arimoto 2008] Arimoto, T.; Igarashi, T. Role of prolipoprotein diacylglyceryl transferase (Lgt) and lipoprotein-specific signal peptidase II (LspA) in localization and physiological function of lipoprotein MsmE in Streptococcus mutans (2008), Oral Microbiol. Immunol., 23, 515-519.
[Banaei 2009] Banaei, N.; Kincaid, E.Z.; Lin, S.Y.; Desmond, E.; Jacobs, W.R.; Ernst, J.D. Lipoprotein processing is essential for resistance of Mycobacterium tuberculosis to malachite green (2009), Antimicrob. Agents Chemother., 53, 3799-3802.
[Schmaler 2010] Schmaler, M.; Jann, N.J.; Goetz, F.; Landmann, R. Staphylococcal lipoproteins and their role in bacterial survival in mice (2010), Int. J. Med. Microbiol., 300, 155-160.
[Das 2009] Das, S.; Kanamoto, T.; Ge, X.; Xu, P.; Unoki, T.; Munro, C.L.; Kitten, T. Contribution of lipoproteins and lipoprotein processing to endocarditis virulence in Streptococcus sanguinis (2009), J. Bacteriol., 191, 4166-4179.
[Vickerman 2010] Vickerman, M.M.; Flannagan, S.E.; Jesionowski, A.M.; Brossard, K.A.; Clewell, D.B.; Sedgley, C.M. A genetic determinant in Streptococcus gordonii Challis encodes a peptide with activity similar to that of enterococcal sex pheromone cAM373, which facilitates intergeneric DNA transfer (2010), J. Bacteriol., 192, 2535-2545.
[Xiao 2012] Xiao, Y.; Gerth, K.; Mueller, R.; Wall, D. Myxobacteria antibiotic TA (myxovirescin) inhibits type II signal peptidase (2012), Antimicrob. Agents Chemother., 56, 2014-2021.
[Huettl 2016] Huettl, S.; Helfrich, F.; Mentrup, T.; Held, S.; Fukumori, A.; Steiner, H.; Saftig, P.; Fluhrer, R.; Schroeder, B. Substrate determinants of signal peptide peptidase-like 2a (SPPL2a)-mediated intramembrane proteolysis of the invariant chain CD74 (2016), Biochem. J., 473, 1405-1422 .
[Niemeyer 2019] Niemeyer, J.; Mentrup, T.; Heidasch, R.; Mueller, S.A.; Biswas, U.; Meyer, R.; Papadopoulou, A.A.; Dederer, V.; Haug-Kroeper, M.; Adamski, V.; Luellmann-Rauch, R.; Bergmann, M.; Mayerhofer, A.; Saftig, P.; Wennemuth, G.; Jessberger, R.; Fluhrer, R.; Lichtenthaler, S.F.; Lemberg, M.K.; Schroeder, B. The intramembrane protease SPPL2c promotes male germ cell development by cleavingphospholamban (2019), EMBO Rep., 20, e46449 .
[Hsu 2019] Hsu, F.F.; Chou, Y.T.; Chiang, M.T.; Li, F.A.; Yeh, C.T.; Lee, W.H.; Chau, L.Y. Signal peptide peptidase promotes tumor progression via facilitating FKBP8 degradation (2019), Oncogene, 38, 1688-1701 .
[Vogeley 2016] Vogeley, L.; El Arnaout, T.; Bailey, J.; Stansfeld, P.J.; Boland, C.; Caffrey, M. Structural basis of lipoprotein signal peptidase II action and inhibition by the antibiotic globomycin (2016), Science, 351, 876-880 .
[Paetzel 2019] Paetzel, M. Bacterial signal peptidases (2019), Subcell. Biochem., 92, 187-219 .